SKIC8: pathway-derived functional interactions
Reactome functional interaction network. Organism: Homo sapiens.

SKIC8 is functionally linked, without direction, to [same complex, shared input] AFF4, CCNH, CCNK, CCNT1, CCNT2, CDK7, CDK9, CTDP1, EAF1, EAF2, ELL, ELOA, ELOA2, ELOB, ELOC, ERCC2, ERCC3, GTF2F1, GTF2F2, GTF2H1, GTF2H2, GTF2H3, GTF2H4, GTF2H5, H2BC1, H2BC11, H2BC12, H2BC13, H2BC14, H2BC15, H2BC17, H2BC3, H2BC4, H2BC5, H2BC9, IWS1, MLLT1, MLLT3, MNAT1, NELFA, NELFB, NELFCD, NELFE, POLR2A, POLR2B, POLR2C, POLR2D, POLR2E, POLR2F, POLR2G, POLR2H, POLR2I, POLR2J, POLR2K, POLR2L, RNF20, RNF40, RPS27A, SSRP1, SUPT16H, SUPT4H1, SUPT5H, SUPT6H, TCEA1, UBA52, UBB, UBC, UBE2A, UBE2B, WAC.
SKIC8 is functionally linked, without direction, to [same complex] CDC73, CTR9, DIS3, EXOSC1, EXOSC2, EXOSC3, EXOSC4, EXOSC5, EXOSC6, EXOSC7, EXOSC8, EXOSC9, HBS1L, LEO1, PAF1, RTF1, SKIC2, SKIC3.